Modeling ncRNA interactions with signalling pathways using GO data
Representation of non-coding RNA-mediated regulation of gene expression using the Gene Ontology. Giulia Antonazzo, et al. RNA Biol. 2024 Oct 7;21(1). PMC11459742, F4

Modeling ncRNA interactions with signalling pathways using GO data. (A) A cytoscape.Js rendering of the FlyBase Drosophila Toll Signaling Pathway (FBgg0001059) network. ‘Core’ pathway components are shown in mauve, positive regulators in green, negative regulators in red, context-dependent regulators in white. The size of circular nodes (protein coding genes) is determined by the experimental data supporting pathway assignment [62]. The edges between nodes derived from physical interaction data. Regulatory ncRNAs are depicted by cream triangles (of uniform size, unrelated to support) and red lines connect them to their targets. (B) Intersection of ncRNAs with pathways in Drosophila based on pathway data curated by FlyBase using the GO. Signaling pathways are shown by orange triangles and ncRNAs by green circles. Multiple regulatory ncRNAs have been experimentally shown to interact and regulate each pathway. Some ncRNAs can target multiple pathways. (C) ‘Model of MiR-4691-3p inhibition of cGAS-sting signaling in the cytosol (human)’ gomodel:654d809000000802 in the noctua visual pathway Editor curation interface, showing the intersection of miR-4691-3p (RNAcentral:URS000012F9EC_9606) with the cGAS-sting pathway by the post-transcriptional gene silencing of STING1. The expanded box section shows the detailed annotations and evidence that is associated with the miR-4691-3p. (D) A simplified view of the GO-CAM shown in panel C rendered in cytoscape can be used to present the pathway constructed in the noctua curation interface. Currently these models can be viewed in AmiGO (https://amigo.geneontology.org/amigo/model/654d809000000802) and on Alliance gene page pathway tab (e.g. https://www.alliancegenome.org/gene/HGNC:21367#pathways)

Possible Homo sapiens genes, matched automatically to the figure's text: CGAS, MIR1-2, MYD88, EGFR, TBK1, IRF3
